Regulon: TPP regulon
Species: Roseburia intestinalis L1-82
Database: RegPrecise 3
Biological process: Thiamine biosynthesis
Effector: Thiamine pyrophosphate
Regulator family: RF00059
Regulog: TPP - Clostridia-3
Regulator type: RNA regulatory element
Size: 5 genes in 3 operons
Method: comparative genomics reconstruction; positions are relative to the first gene's start codon

Regulated operons:
Operon thiT
  Element: ACAAATGCTAGGGGT... at -550 (score 71)
  thiT (ROSINTL182_02990): Substrate-specific component ThiT of thiamin ECF transporter
Operon thiC
  Element: GAAAACAACGCAGAG... at -121 (score 59.8)
  thiC (ROSINTL182_02889): Thiamin biosynthesis protein ThiC
Operon thiD-cytX-thiW
  Element: AACAAAAAATGGGGT... at -250 (score 51.6)
  thiD (ROSINTL182_02417): Phosphomethylpyrimidine kinase (EC 2.7.4.7)
  cytX (ROSINTL182_02416): Predicted hydroxymethylpyrimidine transporter CytX
  thiW (ROSINTL182_02415): Substrate-specific component ThiW of predicted thiazole ECF transporter
